The Tripartite Attachment Complex 40 (TAC40) Family (TC 9.B.177)

Transporter Classification Database family. Class 9: Incompletely Characterized Transport Systems; subclass 9.B: Putative transport proteins.

Trypanosoma brucei has a single mitochondrion whose single-unit genome is physically connected to the flagellum. Schnarwiler et al. 2014 identified a β-barrel mitochondrial outer membrane protein, termed tripartite attachment complex 40 (TAC40), that localizes to this connection. TAC40 is essential for mitochondrial DNA inheritance and belongs to the mitochondrial porin protein family (CDD/Pfam Porin3). It is not closely related to any of the three subclasses of mitochondrial porins represented by the metabolite transporter voltage-dependent anion channel (VDAC), the protein translocator of the outer membrane 40 (TOM40), or the fungi-specific MDM10, a component of the endoplasmic reticulum-mitochondria encounter structure (ERMES). MDM10 and TAC40 mediate cellular architecture and participate in transmembrane complexes that are essential for mitochondrial DNA inheritance. In yeast, MDM10 is postulated to connect the mitochondrial genomes to actin filaments, whereas in trypanosomes, TAC40 mediates the linkage of the mitochondrial DNA to the basal body of the flagellum. However, TAC40 does not colocalize with trypanosomal orthologs of ERMES components and, unlike MDM10, it regulates neither mitochondrial morphology nor the assembly of the protein translocase. TAC40 therefore defines a novel subclass of mitochondrial porins that is distinct from VDAC, TOM40, and MDM10. Whereas the architecture of the TAC40-containing complex in trypanosomes and the MDM10-containing ERMES in yeast is very different, both are organized around a β-barrel protein of the mitochondrial porin family that mediates a DNA-cytoskeleton linkage that is essential for mitochondrial DNA inheritance (Schnarwiler et al. 2014).